psmd6 (ZFIN:ZDB-GENE-040426-1038)
Organism: Danio rerio
Type: Gene Ontology causal activity model

Annotated activities:
- psmd6 acts causally upstream of or within lens fiber cell differentiation [PMID 20724448]
- psmd6 acts causally upstream of or within proteasome-mediated ubiquitin-dependent protein catabolic process [PMID 20724448]